Organism: Mesocricetus auratus (Golden hamster)

Sub-pathway: alpha-D-glucosamine 6-phosphate from D-fructose 6-phosphate
Step 1 of 1: Glucosamine-6-phosphate deaminase 1, gene GNPDA1, UniProt Q64422, EC 3.5.99.6
  alpha-D-glucosamine 6-phosphate + H2O <=> beta-D-fructose 6-phosphate + NH4(+) [RHEA:12172]
  Regulation: Allosterically activated by N-acetylglucosamine-6-phosphate (GlcNAc6P).
  Location: Cytoplasm
  Function: Catalyzes the reversible conversion of alpha-D-glucosamine 6-phosphate (GlcN-6P) into beta-D-fructose 6-phosphate (Fru-6P) and ammonium ion, a regulatory reaction step in de novo uridine diphosphate-N-acetyl-alpha-D-glucosamine (UDP-GlcNAc) biosynthesis via hexosamine pathway. Deamination is coupled to aldo-keto isomerization mediating the metabolic flux from UDP-GlcNAc toward Fru-6P. At high ammonium level can drive amination and isomerization of Fru-6P toward hexosamines and UDP-GlcNAc synthesis (By similarity). Has a role in fine tuning the metabolic fluctuations of cytosolic UDP-GlcNAc and their effects on hyaluronan synthesis that occur during tissue remodeling (By similarity). Seems to trigger calcium oscillations in mammalian eggs. These oscillations serve as the essential trigger for egg activation and early development of the embryo (PubMed:8552195).
  Evidence for the pathway: by similarity

Pathway: UDP-N-acetyl-alpha-D-glucosamine biosynthesis (nucleotide-sugar biosynthesis) in Mesocricetus auratus (Golden hamster).
